CYP27C1 (Homo sapiens): relations recorded in Comparative Toxicogenomics Database
This database curates links between chemicals and genes. Its gene-to-gene pairs are inferred by rule, often only because both genes are linked to the same chemical, so the cited papers may not show a direct effect.

CYP27C1 has its expression controlled by NOG [PMID 27188386]; TGFB1 [PMID 30165855].
CYP27C1 is affected by 17beta-estradiol [PMID 30165855]; N,N-diethyl-m-toluamide [PMID 27091632]; aristolochic acid A [PMID 33212167]; benzo[a]pyrene [PMID 27901495, 30157460, 35870112]; benzo[e]pyrene [PMID 30157460]; bisphenol A [PMID 31601247]; butanal [PMID 26079696]; carbamazepine [PMID 25979313]; dorsomorphin [PMID 27188386]; entinostat [PMID 27188386]; fipronil [PMID 27091632]; fulvestrant [PMID 31601247]; methapyrilene [PMID 30157460]; methylmercury chloride [PMID 28001369]; phenylmercury acetate [PMID 26272509, 27188386]; potassium chromate [PMID 22714537]; rotenone [PMID 29955902]; sodium arsenite [PMID 34032870]; valproic acid [PMID 23179753, 25979313, 26272509, 27188386, 28001369, 29154799]; vorinostat [PMID 27188386].